Reaction: H2O + Leu-Ala-Pro <-> L-Proline + Leu-Ala (SABIO-RK)

Lactococcus lactis subsp. cremoris: dipeptidyl-peptidase IV (EC 3.4.14.5). Source: Catalytic properties of X-prolyl dipeptidyl aminopeptidase from Lactococcus lactis subsp. cremoris nTR (PMID 1369485).
  - Leu-Ala-Pro + H2O => Leu-Ala + L-Proline; rate law Michaelis-Menten; pH 8, 37 °C; Km(Leu-Ala-Pro) 0.0016 M, concentration(unknown compound) 0.001 M, kcat 120 s^-1, kcat/Km(Leu-Ala-Pro) 7.5e+04 M^-1 s^-1, concentration(Leu-Ala-Pro) 0.0004 to 0.005 M